MNXR203146: reaction in the MetaNetX namespace

Reaction: O-acetyl-L-homoserine + cyclo(L-arginyl-(Z)-dehydro-3,4-dihydroxytyrosyl) = cyclo(L-arginyl-(Z)-dehydro-4-O-homoseryl-tyrosyl) + H(+) + acetate
Mass and charge balanced.
Compounds:
- O-acetyl-L-homoserine (MNXM1371312; chebi:57716), C6H11NO4, charge 0, SMILES CC(=O)OCC[C@H]([NH3+])C(=O)[O-]
- cyclo(L-arginyl-(Z)-dehydro-3,4-dihydroxytyrosyl) (MNXM1411596; chebi:231272), C15H20N5O4, charge 1, SMILES NC(=[NH2+])NCCC[C@@H]1NC(=O)/C(=C/C2=CC=C(O)C(O)=C2)NC1=O
- cyclo(L-arginyl-(Z)-dehydro-4-O-homoseryl-tyrosyl) (MNXM1411629; chebi:231316), C19H27N6O6, charge 1, SMILES NC(=[NH2+])NCCC[C@@H]1NC(=O)/C(=C/C2=CC=C(O)C(OCC[C@H]([NH3+])C(=O)[O-])=C2)NC1=O
- H(+) (MNXM1; mnx:PROTON), H, charge 1, SMILES [H+]
- acetate (MNXM26; chebi:30089), C2H3O2, charge -1, SMILES CC(=O)[O-]

The same reaction in each source database:
- Rhea 80251: cyclo(L-arginyl-(Z)-dehydro-3,4-dihydroxytyrosyl) + O-acetyl-L-homoserine = cyclo(L-arginyl-(Z)-dehydro-4-O-homoseryl-tyrosyl) + acetate + H(+)
